EC 3.5.1.106: N-formylmaleamate deformylase

Class: Hydrolases (EC 3.-.-.-) > Acting on carbon-nitrogen bonds, other than peptide bonds (EC 3.5.-.-) > In linear amides (EC 3.5.1.-)
Reaction catalysed:
- N-formylmaleamate + H2O = maleamate + formate + H(+)
Rhea reactions: N-formylmaleamate + H2O = maleamate + formate + H(+) (RHEA:30843)
Comments:
- The reaction is involved in the aerobic catabolism of nicotinic acid.
Pathways recorded on its proteins:
- Cofactor degradation; nicotinate degradation (1)

Swiss-Prot proteins (1 in 1 organisms):
- Pseudomonas putida (strain ATCC 47054 / DSM 6125 / CFBP 8728 / NCIMB 11950 / KT2440): nicD (Q88FY3)
